Key components of the Hippo pathway in Drosophila and mammals
Hippo Signaling in the Liver – A Long and Ever-Expanding Story. Saumya Manmadhan, et al. Front Cell Dev Biol. 2019;7:33. PMC6423448, FIGURE 1

Text mining of the figure suggests these Homo sapiens genes: NF2, MST1, LATS2
